2-amino-3-methyl-3H-imidazo(4,5-f)quinoline
Homo sapiens, Comparative Toxicogenomics Database, MeSH C546460

2-amino-3-methyl-3H-imidazo(4,5-f)quinoline results in increased expression of mRNA:
- BCL2, CDKN1A, CYP1A1, CYP1A2, TP53, UGT1A1 (PMID 23810796)

2-amino-3-methyl-3H-imidazo(4,5-f)quinoline results in decreased expression of mRNA:
- BAX, GSTA1, MDM2, NAT2 (PMID 23810796)

2-amino-3-methyl-3H-imidazo(4,5-f)quinoline results in increased expression of protein:
- BCL2, CDKN1A, TP53 (PMID 23810796)

2-amino-3-methyl-3H-imidazo(4,5-f)quinoline results in decreased activity of protein:
- SLC22A2, SLC22A3 (PMID 30189235)

Interactions in context:
- 2-amino-3-methyl-3H-imidazo(4,5-f)quinoline inhibits the reaction [SLC22A2 protein results in increased import of 4-(4-(dimethylamino)styryl)-1-methylpyridinium iodide] (PMID 30189235)
- 2-amino-3-methyl-3H-imidazo(4,5-f)quinoline inhibits the reaction [SLC22A3 protein results in increased import of 4-(4-(dimethylamino)styryl)-1-methylpyridinium iodide] (PMID 30189235)

Effects on cell and tissue processes:
- 2-amino-3-methyl-3H-imidazo(4,5-f)quinoline results in increased cellular response to DNA damage stimulus, in Hepatocytes, Cell Line, Tumor (PMID 29218508)
- 2-amino-3-methyl-3H-imidazo(4,5-f)quinoline results in increased cellular response to DNA damage stimulus, in Hep G2 Cells (PMID 29218508)
- 2-amino-3-methyl-3H-imidazo(4,5-f)quinoline results in increased DNA catabolic process, in Hep G2 Cells (PMID 23810796)
- 2-amino-3-methyl-3H-imidazo(4,5-f)quinoline results in increased negative regulation of mitotic cell cycle, in Hep G2 Cells (PMID 23810796)
